# HTH-type transcriptional regulator UlaR (ulaR, b4191, UniProt P0A9W0)

Organism: Escherichia coli K-12 MG1655
General function: transcription, DNA-templated
Specific function: Represses ulaG and the ulaABCDEF operon. Two ulaR binding sites have been identified in each promoter. Full activity requires simultaneous interaction of UlaR with both divergent promoters and seems to be dependent on repressor-mediated DNA loop formation, which is helped by the action of integration host factor.

## Gene Ontology
Function: cytoplasm; DNA binding; L-ascorbic acid binding; negative regulation of transcription, DNA-templated; sequence-specific DNA binding transcription factor activity; transcription, DNA-templated